FDX1: pathway-derived functional interactions
Reactome functional interaction network. Organism: Homo sapiens.

- FDX1 acts on [catalysis] CYP27A1, CYP27B1, CYP27C1.
- FDX1 acts on and is acted on by [activation, catalysis, shared input] FXN, ISCU, LYRM4, NFS1.
- FDX1 is acted on by [activation] CYP24A1.
- FDX1 is acted on by [catalysis, shared input] LIAS, NFU1.
- FDX1 is functionally linked, without direction, to [same complex, shared input] FDXR.
- FDX1 is functionally linked, without direction, to [same complex] CYP11A1.
- FDX1 is functionally linked, without direction, to [shared input] GCSH.